A lipid-related gene of Macaca mulatta (LIPID MAPS Proteome Database).

KEGG pathways: Prostate cancer; Steroid hormone biosynthesis
GO function: 3-oxo-5-alpha-steroid 4-dehydrogenase activity (IEA)
GO process: androgen biosynthetic process (IEA); male genitalia development (IEA)
GO component: cytoplasm (IEA); integral component of membrane (IEA)
Domains: 3-oxo-5-alpha-steroid 4-dehydrogenase; 3-oxo-5-alpha-steroid 4-dehydrogenase, C-terminal

This is SRD5A2, steroid-5-alpha-reductase, alpha polypeptide 2 (3-oxo-5 alpha-steroid delta 4-dehydrogenase alpha 2) (Macaca mulatta).